Organism: Vibrio campbellii (strain ATCC BAA-1116)

Sub-pathway: lipid IV(A) from (3R)-3-hydroxytetradecanoyl-[acyl-carrier-protein] and UDP-N-acetyl-alpha-D-glucosamine
Step 1 of 6: Acyl-[acyl-carrier-protein]--UDP-N-acetylglucosamine O-acyltransferase, gene lpxA (VIBHAR_03225), UniProt A7MY03, EC 2.3.1.129
  a (3R)-hydroxyacyl-[ACP] + UDP-N-acetyl-alpha-D-glucosamine = a UDP-3-O-[(3R)-3-hydroxyacyl]-N-acetyl-alpha-D-glucosamine + holo-[ACP] [RHEA:67812]
  Location: Cytoplasm
  Evidence for the pathway: by sequence model
Step 2 of 6: UDP-3-O-acyl-N-acetylglucosamine deacetylase, gene lpxC (VIBHAR_00907), UniProt A7MXQ6, EC 3.5.1.108
  a UDP-3-O-[(3R)-3-hydroxyacyl]-N-acetyl-alpha-D-glucosamine + H2O = a UDP-3-O-[(3R)-3-hydroxyacyl]-alpha-D-glucosamine + acetate [RHEA:67816]
  Cofactors: Zn(2+)
  Function: Catalyzes the hydrolysis of UDP-3-O-myristoyl-N-acetylglucosamine to form UDP-3-O-myristoylglucosamine and acetate, the committed step in lipid A biosynthesis.
  Evidence for the pathway: by sequence model
Step 6 of 6: Tetraacyldisaccharide 4'-kinase, gene lpxK (VIBHAR_01536), UniProt A7MV09, EC 2.7.1.130
  a lipid A disaccharide + ATP = a lipid IVA + ADP + H(+) [RHEA:67840]
  Function: Transfers the gamma-phosphate of ATP to the 4'-position of a tetraacyldisaccharide 1-phosphate intermediate (termed DS-1-P) to form tetraacyldisaccharide 1,4'-bis-phosphate (lipid IVA).
  Evidence for the pathway: by sequence model

Pathway: lipid IV(A) biosynthesis (glycolipid biosynthesis) in Vibrio campbellii (strain ATCC BAA-1116).
